Integrative Analysis of Transcriptomic and Proteomic Changes Related to Cytoplasmic Male Sterility in Spring Stem Mustard (Brassica juncea var. tumida Tsen et Lee)
Integrative Analysis of Transcriptomic and Proteomic Changes Related to Cytoplasmic Male Sterility in Spring Stem Mustard (Brassica juncea var. tumida Tsen et Lee). Ying Shen, et al. Int J Mol Sci. 2022 Jun;23(11):6248. PMC9180981, F5

Integrated pathway of starch and sucrose metabolic process, glycolysis, TCA cycle, and respiratory chain pathway based on DEGs and DAPs identified in flower buds of B. juncea. (A) DEGs and DAPs involved in the integrated pathway in 09-05A/B lines at the TE stage. (B) DEGs and DAPs involved in the integrated pathway in 09-05A/B lines at the BI stage. DEGs and DAPs involved in these pathways in 09-05A were compared with those in 09-05B at the TE and BI stages, respectively. Red circle, blue circle, red square, and blue square indicate upregulated gene, downregulated gene, increased protein, and decreased protein, respectively. Abbreviations are as follows: ACO—aconitase; ADPG—adenosine diphosphate glucose; AGPase—ADP-glucose pyrophosphorylase; CA—citric acid; CS—citrate synthase; F-1-6-Bisp—Fructose-1-6-bisphosphate;—; F-6-P—fructose-6-phosphate; GAPD—glyceraldehyde-3-phosphate dehydrogenase; G-1-P—glucose-1-phosphate; G3P—glyceraldehyde 3-phosphate; G-6-P—glucose-6-phosphate; GPI—glucose-phosphate isomerase; HK—hexokinase; IDH—isocitrate dehydrogenase; MDH—malate dehydrogenase; PA—pyruvic acid; PDH—pyruvate dehydrogenase; PEP—phosphoenolpyruvate; PGK—phosphofructokinase; PK—pyruvate kinase; SDH—succinate dehydrogenase; SPPase—sucrose phosphate phosphatase; SS—starch synthase; Suc-6-P—sucrose-6-phosphate; SUS—sucrose synthase; Susy—succinyl-CoA synthases; UDPG—uridine diphosphate glucose; UGPase—UDP-glucosepyro phosphosphprylase.
